CCNG1: innate immunity interactions
Curated in InnateDB. Organism: Homo sapiens.

CCNG1 interacts with TNIP1 (physical association). pull down, epithelial cell, embryonic kidney cell line, PMID 21988832; two hybrid, PMID 21516116; affinity chromatography technology, PMID 21988832